Organism: Thermosipho africanus (strain TCF52B)

Member: Phosphate acyltransferase, gene plsX (THA_806), UniProt B7IGQ4, EC 2.3.1.274
  a fatty acyl-[ACP] + phosphate = an acyl phosphate + holo-[ACP] [RHEA:42292]
  Location: Cytoplasm
  Function: Catalyzes the reversible formation of acyl-phosphate (acyl-PO(4)) from acyl-[acyl-carrier-protein] (acyl-ACP). This enzyme utilizes acyl-ACP as fatty acyl donor, but not acyl-CoA.
  Evidence for the pathway: by sequence model

Pathway: phospholipid metabolism (lipid metabolism) in Thermosipho africanus (strain TCF52B).
